CEACAMP3 (Homo sapiens): relations recorded in Comparative Toxicogenomics Database

CEACAMP3 is affected by sodium arsenite [PMID 29301061].